Curated lipid reactions of one Mus musculus enzyme (SwissLipids):

1. (5Z,8Z,11Z,14Z)-eicosatetraenoyl-CoA + 1-octadecanoyl-sn-glycero-3-phospho-1D-myo-inositol => CoA + 1-octadecanoyl-2-(5Z,8Z,11Z,14Z-eicosatetraenoyl)-sn-glycero-3-phospho-1D-myo-inositol (RHEA:36836)

Name of this entry: Mboat7 (Membrane-bound acylglycerophosphatidylinositol O-acyltransferase MBOAT7, Q8CHK3), Mus musculus.